Reaction: 3-alpha(S)-strictosidine tryptamine-lyase
KEGG reaction R03738

[Equation]
3-alpha(S)-Strictosidine + H2O <=> Tryptamine + Secologanin

[Compounds]
H2O (C00001, H2O)
Tryptamine (C00398, C10H12N2)
Secologanin (C01852, C17H24O10)
3-alpha(S)-Strictosidine (C03470, C27H34N2O9)

[Substrate-product pairs]
Secologanin / 3-alpha(S)-Strictosidine (RC01072)
Tryptamine / 3-alpha(S)-Strictosidine (RC01568)

[Pathways]
Indole alkaloid biosynthesis (map00901)
Metabolic pathways (map01100)
Biosynthesis of secondary metabolites (map01110)

[Modules]
Geissoschizine biosynthesis, tryptophan => geissoschizine (M00981)

[Enzymes]
4.3.3.3 Transferred to (EC 3.5.99.13)

[Orthologs]
strictosidine synthase (STR1, K01757): Arabidopsis SS3, AT1G74010, SS2

[Cross-references]
RHEA: 15016
